Pathway: UMP biosynthesis via salvage pathway
Organism: Bordetella avium (strain 197N)

Class: Pyrimidine metabolism

Sub-pathway: UMP from uracil
Step 1 of 1: Uracil phosphoribosyltransferase, gene upp (BAV0847), UniProt Q2KWB3, EC 2.4.2.9
  UMP + diphosphate = 5-phospho-alpha-D-ribose 1-diphosphate + uracil [RHEA:13017]
  Cofactors: Mg(2+)
  Regulation: Allosterically activated by GTP.
  Function: Catalyzes the conversion of uracil and 5-phospho-alpha-D-ribose 1-diphosphate (PRPP) to UMP and diphosphate.
  Evidence for the pathway: by sequence model
